MNXR190039: L-selenocysteine selenide-lyase (L-alanine-forming)

Reaction: AH2 + L-selenocysteine = L-alanine + hydrogenselenide + A
Not balanced or not checked.
Compounds:
- AH2 (MNXM1102421; seedM:cpd11610)
- L-selenocysteine (MNXM732923; chebi:57843), C3H7NO2Se, charge 0, SMILES [NH3+][C@@H](C[SeH])C(=O)[O-]
- L-alanine (MNXM1105732; chebi:57972), C3H7NO2, charge 0, SMILES C[C@H]([NH3+])C(=O)[O-]
- hydrogenselenide (MNXM1368697; chebi:29317), HSe, charge -1, SMILES [H][Se-]
- A (MNXM35; chebi:13193), H4*, charge 0, SMILES [H][*]([H])([H])[H]
EC numbers: 4.4.1.16 (selenocysteine lyase)

The same reaction in each source database:
- ModelSEED rxn06421 (L-selenocysteine selenide-lyase (L-alanine-forming); CHLREDRAFT_179884 aminotransferase-like protein [SP:A8JGE3_CHLRE]; R03599): Selenocysteine + AH2 = L-Alanine + Selenide + A
- ModelSEED rxn34306 (CHLREDRAFT_179884 aminotransferase-like protein  [SP:A8JGE3_CHLRE]; CHLREDRAFT_179884 aminotransferase-like protein [SP:A8JGE3_CHLRE]; L-selenocysteine selenide-lyase (L-alanine-forming); R_R03599_c): Selenocysteine + AH2 = L-Alanine + Selenide + A
